Data on one enzyme class from the literature (BRENDA) (part 6 of 7)
Reaction: ATP + L-methionine + tRNAMet = AMP + diphosphate + L-methionyl-tRNAMet
Reaction and mechanism in Thermus thermophilus: ATP + L-methionine + tRNAMet = AMP + diphosphate + L-methionyl-tRNAMet (substrate recognition and structure) [Deniziak 2001]
Natural substrates and products in Thermus thermophilus: ATP + L-methionine + tRNAMet -> AMP + diphosphate + L-methionyl-tRNAMet [Deniziak 2001, Sugiura 2000]
Substrates and products in Thermus thermophilus: ATP + L-methionine + tRNAMet -> AMP + diphosphate + L-methionyl-tRNAMet [Kohda 1984, Kohda 1987]; ATP + L-methionine + tRNAMet -> AMP + diphosphate + L-methionyl-tRNAMet (covalent binding of methionine to the tRNAMet) [Deniziak 2001]
Cofactors in Thermus thermophilus: ATP [Deniziak 2001, Sugiura 2000]
Metals and ions in Thermus thermophilus: Zn2+ (2 Zn2+ tightly bound per enzyme molecule) [Kohda 1984]
KM in Thermus thermophilus: 0.0014 mM for tRNAMet [Kohda 1987]; 0.027 mM for L-Met [Kohda 1987]; 0.18 mM for ATP [Kohda 1987]
Specific activity in Thermus thermophilus: 1.4 µmol/min/mg [Kohda 1987]
Subunits in Thermus thermophilus: dimer (2 * 75000, SDS-PAGE) [Kohda 1984]
Molecular weight in Thermus thermophilus: 75000 Da (2 * 75000, SDS-PAGE) [Kohda 1984]; 175000 Da (PAGE under nondissociating conditions) [Kohda 1984]
Crystal structure in Thermus thermophilus: crystal structure analysis, catalytic core, tertiary structure of the C-terminal tRNA-binding appendices determined by binding analysis of catalytically inactive tRNA homologous binding proteins: tRNA-binding protein 111 and endothelial monocyte-activating polypeptide II, i.e. EMAPII, comparison of structure with other aminoacyl tRNA synthetases from other organism [Deniziak 2001]; X-ray diffraction crystal structure determination at 2.0 A resolution and analysis [Sugiura 2000]
Natural substrates and products in Mycobacterium tuberculosis: ATP + L-methionine + tRNAMet -> AMP + diphosphate + L-methionyl-tRNAMet [Kim 1998, Kang 2013]; phylogenetic analysis [Kim 1998]
Substrates and products in Mycobacterium tuberculosis: ATP + L-methionine + tRNAMet -> AMP + diphosphate + L-methionyl-tRNAMet (also utilizes tRNAMet from Escherichia coli) [Kim 1998]
Cofactors in Mycobacterium tuberculosis: ATP [Kim 1998, Kang 2013]
Metals and ions in Mycobacterium tuberculosis: enzyme lacks Zn2+ binding motif and contains no Zn2+ [Kim 1998]
KM in Mycobacterium tuberculosis: 0.0032 mM for tRNAMet (substrate from Escherichia coli, 37°C) [Kim 1998]
kcat in Mycobacterium tuberculosis: 2.83 s-1 for tRNAMet (substrate from Escherichia coli, 37°C) [Kim 1998]; 3-6 s-1 for tRNAMet (substrate from Escherichia coli, 37°C) [Kim 1998]
Temperature optimum in Mycobacterium tuberculosis: 37 °C (assay at) [Kim 1998]
Cloning in Mycobacterium tuberculosis: DNA sequence determination and analysis, overexpression in Escherichia coli [Kim 1998]; expressed as a glutathione S-transferase fusion protein in Escherichia coli [Kang 2013]
Purification in Mycobacterium tuberculosis: glutathione-Sepharose 4B column chromatography [Kang 2013]
Reaction and mechanism in Geobacillus stearothermophilus: ATP + L-methionine + tRNAMet = AMP + diphosphate + L-methionyl-tRNAMet (reaction mechanism, Lys261, Lys295, and Lys301 are located in the catalytic crevice of the enzyme) [Hountondji 2000]
Natural substrates and products in Geobacillus stearothermophilus: ATP + L-methionine + tRNAMet -> AMP + diphosphate + L-methionyl-tRNAMet [Hountondji 2000]
Substrates and products in Geobacillus stearothermophilus: ATP + L-methionine + tRNAMet -> AMP + diphosphate + L-methionyl-tRNAMet (two-step reaction mechanism, enzyme forms the reaction intermediate L-methionyl-adenylate, which covalently methionylates the enzyme at the epsilon-amino group of a lysine residue, inducing structural modifcation, 4.3 and 2.2 mol of Met are incorporated by 1 mol of wild-type enzyme and truncated mutant enzyme, respectively) [Hountondji 2000]; enzyme also performs the ATP-diphosphate exchange reaction [Hountondji 2000]
Cofactors in Geobacillus stearothermophilus: ATP [Hountondji 2000]
Metals and ions in Geobacillus stearothermophilus: Mg2+ [Hountondji 2000]
Variants in Geobacillus stearothermophilus: construction of a truncated enzyme form with 25% reduced activity compared to the wild-type enzyme [Hountondji 2000]
Subunits in Geobacillus stearothermophilus: dimer (recombinant wild-type, mass spectrometry) [Hountondji 2000]; monomer (1 * 62000, recombinant truncated mutant enzyme, mass spectrometry) [Hountondji 2000]
Molecular weight in Geobacillus stearothermophilus: 62000 Da (recombinant truncated mutant, mass spectrometry) [Hountondji 2000]; 149000 Da (recombinant wild-type enzyme, mass spectrometry) [Hountondji 2000]
pH optimum in Geobacillus stearothermophilus: 8 (assay at) [Hountondji 2000]
Temperature optimum in Geobacillus stearothermophilus: 37 °C (assay at) [Hountondji 2000]
Thermal stability in Geobacillus stearothermophilus: thermostable enzyme [Hountondji 2000]
Natural substrates and products in Streptococcus pneumoniae: ATP + L-methionine + tRNAMet -> AMP + diphosphate + L-methionyl-tRNAMet [Green 2009, Critchley 2009]
Cofactors in Streptococcus pneumoniae: ATP [Green 2009, Critchley 2009]
Inhibitors (-) in Streptococcus pneumoniae: REP8839 [Green 2009]; REP3123 [Critchley 2009]
Ki in Streptococcus pneumoniae: 0.000000055 mM for REP8839 [Green 2009]; 0.00000008 mM for REP3123 (MetRS1) [Critchley 2009]; 0.02 mM for REP3123 (MetRS2) [Critchley 2009]
KM in Streptococcus pneumoniae: 0.053 mM for L-methionine [Green 2009]; 0.514 mM for ATP [Green 2009]
pH optimum in Streptococcus pneumoniae: 8 (tRNA aminoacylation assay) [Green 2009]
Temperature optimum in Streptococcus pneumoniae: 22 °C (tRNA aminoacylation assay at room temperature for 30 min for IC50 determinations) [Green 2009]; 30 °C (tRNA aminoacylation assay at 30°C for 1 to 7.5 min for initial rate determination) [Green 2009]
Cloning in Streptococcus pneumoniae: bacterial strains, DH5alpha, containing pPROLar plasmids carrying the gene encoding MetRS1 are used [Green 2009]
Purification in Streptococcus pneumoniae: by ammonium sulfate precipitation and anion-exchange chromatography on a Source 15Q column [Green 2009]
Application in Streptococcus pneumoniae: medicine (REP8839 is a selective inhibitor of methionyl-tRNA synthetase with antibacterial activity against a variety of gram-positive organisms) [Green 2009]; medicine (REP3123 represents a promising narrow spectrum, new mode-of-action agent with an excellent microbiological profile that warrants its further evaluation as a novel drug) [Critchley 2009]
Substrates and products in Vigna radiata var. radiata: ATP + L-methionine + tRNAMet -> AMP + diphosphate + L-methionyl-tRNAMet [Burnell 1981]; ATP + selenomethionine + tRNAMet -> AMP + diphosphate + selenomethionyl-tRNAMet [Burnell 1981]; also catalyzes selenomethionine- and selenoethionine-dependent ATP-diphosphate exchange [Burnell 1981]; no other amino acid than methionine is activated in ATP-diphosphate exchange [Burnell 1981]; methionine-dependent ATP-diphosphate exchange [Burnell 1981]
Metals and ions in Vigna radiata var. radiata: Mg2+ (absolutely dependent on) [Burnell 1981]; Mg2+ (optimal Mg2+/ATP ratio: 2.5) [Burnell 1981]
Inhibitors (-) in Vigna radiata var. radiata: Ethionine (methionyl-tRNA formation) [Burnell 1981]; methionine (selenomethionyl-tRNA formation) [Burnell 1981]; selenomethionine (methionyl-tRNA formation) [Burnell 1981]
KM in Vigna radiata var. radiata: 0.032 mM for Met (methionine-dependent ATP-diphosphate exchange) [Burnell 1981]; 0.038 mM for selenomethionine (selenomethionine-dependent ATP-diphosphate exchange) [Burnell 1981]; 1.3 mM for ATP (ATP-diphosphate exchange) [Burnell 1981]
Specific activity in Vigna radiata var. radiata: 0.161 µmol/min/mg [Burnell 1981]
Source tissue in Vigna radiata var. radiata: seed [Burnell 1981]
Subunits in Vigna radiata var. radiata: tetramer (4 * 85000, SDS-PAGE) [Burnell 1981]
Molecular weight in Vigna radiata var. radiata: 85000 Da (4 * 85000, SDS-PAGE) [Burnell 1981]; 340000 Da (gel filtration) [Burnell 1981]
pH optimum in Vigna radiata var. radiata: 7.6-8.3 [Burnell 1981]
Natural substrates and products in Candida albicans: ATP + L-methionine + tRNAMet -> AMP + diphosphate + L-methionyl-tRNAMet [Lee 1998]
Substrates and products in Candida albicans: ATP + L-methionine + tRNAMet -> AMP + diphosphate + L-methionyl-tRNAMet (also utilizes both subtypes of Escherichia coli tRNAMet) [Lee 1998]
Cofactors in Candida albicans: ATP [Lee 1998]
Localisation in Candida albicans: mitochondrion (mitochondrial isozyme) [Lee 1998]
pH optimum in Candida albicans: 7.5 (assay at) [Lee 1998]
Temperature optimum in Candida albicans: 30 °C (assay at) [Lee 1998]
Cloning in Candida albicans: DNA and amino acid sequence determination and analysis, expression as His-tagged enzyme in Escherichia coli BL21(DE3), functional complementation of an enzyme-deficient Escherichia coli strain [Lee 1998]
Purification in Candida albicans: recombinant His-tagged enzyme from Escherichia coli [Lee 1998]
Reaction and mechanism in Haloferax volcanii: ATP + L-methionine + tRNAMet = AMP + diphosphate + L-methionyl-tRNAMet (the anticodon sequence is important for tRNA substrate specificity) [Ramesh 2001]
Natural substrates and products in Haloferax volcanii: ATP + L-methionine + tRNAMet <=> AMP + diphosphate + L-methionyl-tRNAMet (protein biosynthesis in archaea is initiated with methionine not with formylmethionine) [Ramesh 2001]; ATP + L-valine + tRNAMetG34C36 <=> AMP + diphosphate + L-valyl-tRNAMetG34C36 (CAU to GAC anticodon mutant initiator tRNAMet, reduced reverse, i.e. deacetylation, reaction) [Ramesh 2001]; no activity with the CAU to CUA initiator tRNAMet mutant in vivo [Ramesh 2001]
Substrates and products in Haloferax volcanii: ATP + L-methionine + tRNAMet <=> AMP + diphosphate + L-methionyl-tRNAMet [Ramesh 2001]; ATP + L-valine + tRNAMetG34C36 <=> AMP + diphosphate + L-valyl-tRNAMetG34C36 (anticodon mutant initiator tRNAMet, reduced reverse, i.e. deacetylation, reaction) [Ramesh 2001]
Cofactors in Haloferax volcanii: ATP [Ramesh 2001]
Cloning in Haloferax volcanii: subcloning in Escherichia coli strain XL1-blue, expression in Haloferax volcanii [Ramesh 2001]
Natural substrates and products in Arabidopsis thaliana: ATP + L-methionine + tRNAMet -> AMP + diphosphate + L-methionyl-tRNAMet [Menand 1998]
Cofactors in Arabidopsis thaliana: ATP [Menand 1998]
Localisation in Arabidopsis thaliana: chloroplast (a single gene of chloroplast origin codes for mitochondrial and chloroplastic isozyme, possessing a targeting signal sequence with dual function) [Menand 1998]; mitochondrion (a single gene of chloroplast origin codes for mitochondrial and chloroplastic isozyme, possessing a targeting signal sequence with dual function) [Menand 1998]; the in vitro synthesized enzyme is taken up by specific transport into chloroplasts of Pisum sativum, and in mitochondria of Solanum tuberosum, the imported protein becomes processed in both cases [Menand 1998]
Subunits in Arabidopsis thaliana: x * 62000, processed enzyme, SDS-PAGE [Menand 1998]
Molecular weight in Arabidopsis thaliana: 62000 Da (x * 62000, processed enzyme, SDS-PAGE) [Menand 1998]
Cloning in Arabidopsis thaliana: DNA determination and analysis, overexpression in Escherichia coli SG13009, in vitro translation, expression of the enzyme as GFP-fusion protein in Nicotiana tabacum suspension cells [Menand 1998]
Natural substrates and products in Pisum sativum: ATP + L-methionine + tRNAMet -> AMP + diphosphate + L-methionyl-tRNAMet [Menand 1998]
Cofactors in Pisum sativum: ATP [Menand 1998]
Localisation in Pisum sativum: chloroplast (the isozyme from chloroplasts is identical with the one from mitochondria) [Menand 1998]; cytoplasm (cytoplasmic enzyme form) [Menand 1998]; mitochondrion (the isozyme from mitochondria is identical with the one from chloroplasts) [Menand 1998]
Source tissue in Pisum sativum: leaf [Menand 1998]
Purification in Pisum sativum: enzymes from chloroplasts and mitochondria, which are indistinguishable in the purificaion process, partial [Menand 1998]
Natural substrates and products in Haemophilus influenzae: ATP + L-methionine + tRNAMet -> AMP + diphosphate + L-methionyl-tRNAMet [Green 2009, Critchley 2009]
Cofactors in Haemophilus influenzae: ATP [Green 2009, Critchley 2009]
Inhibitors (-) in Haemophilus influenzae: REP8839 [Green 2009]; REP3123 [Critchley 2009]
Ki in Haemophilus influenzae: 0.000023 mM for REP8839 [Green 2009]; 0.000178 mM for REP3123 [Critchley 2009]
KM in Haemophilus influenzae: 0.25 mM for L-methionine [Green 2009]; 1.2 mM for ATP [Green 2009]
pH optimum in Haemophilus influenzae: 8 (tRNA aminoacylation assay) [Green 2009]
Temperature optimum in Haemophilus influenzae: 22 °C (tRNA aminoacylation assay at room temperature for 30 min for IC50 determinations) [Green 2009]; 30 °C (tRNA aminoacylation assay at 30°C for 1 to 7.5 min for initial rate determination) [Green 2009]
Application in Haemophilus influenzae: medicine (REP8839 is a selective inhibitor of methionyl-tRNA synthetase with antibacterial activity against a variety of gram-positive organisms) [Green 2009]; medicine (REP3123 represents a promising narrow spectrum, new mode-of-action agent with an excellent microbiological profile that warrants its further evaluation as a novel drug) [Critchley 2009]
Natural substrates and products in Caenorhabditis elegans: ATP + L-methionine + tRNAMet -> AMP + diphosphate + L-methionyl-tRNAMet (MetRS specifically binds tRNAMet and catalyzes the synthesis of methionyl-tRNAMet. The C-terminal appended domain causes a slow release of aminoacyl-tRNA and establishes a limiting step in the global aminoacylation reaction) [Havrylenko 2010]; ATP + L-methionine + tRNAMet -> AMP + diphosphate + L-methionyl-tRNAMet [Alriyami 2014]
Substrates and products in Caenorhabditis elegans: ATP + L-methionine + tRNAMet -> AMP + diphosphate + L-methionyl-tRNAMet [Havrylenko 2010]
Cofactors in Caenorhabditis elegans: ATP [Havrylenko 2010, Alriyami 2014]
Metals and ions in Caenorhabditis elegans: Mg2+ (required) [Havrylenko 2010]
Function in Caenorhabditis elegans: evolution (MetRS from nematode is functionally related to human MetRS despite the fact that their appended tRNA-binding domains have distinct structural folds, and are not orthologues) [Havrylenko 2010]
Localisation in Caenorhabditis elegans: cytoplasm [Alriyami 2014]
Variants in Caenorhabditis elegans: construction of truncated mutants lacking the tRNA-binding domain, deletion of the C-terminal tRBD of MetRS-Ce results in a 10fold increase in the kcat of Met-tRNAMet formation and a 15fold increase in KM for tRNAMe compared to the wild-type enzyme [Havrylenko 2010]
Subunits in Caenorhabditis elegans: MetRS is a multidomain protein, structural organization: the very C-terminal appended domain is related to the oligonucleotide binding-fold-based tRNA-binding domain recovered at the C-terminus of MetRS from plant, but, in the nematode enzyme, this domain is separated from the core enzyme by an insertion domain [Havrylenko 2010]
pH optimum in Caenorhabditis elegans: 7.5 (assay at) [Havrylenko 2010]
Natural substrates and products in Mus musculus: ATP + L-methionine + tRNAMet -> AMP + diphosphate + L-methionyl-tRNAMet [Kim 2017]
Substrates and products in Mus musculus: ATP + L-methionine + tRNAMet -> AMP + diphosphate + L-methionyl-tRNAMet [Jakubowski 1993]; homocysteine thiolactone is formed as a product of an error-editing reaction, which prevents incorporation of homocysteine into tRNA and protein (not enzyme from temperature-sensitive mutant of CHO-cells, at non-permissive temperature) [Jakubowski 1993]
Cofactors in Mus musculus: ATP [Kim 2017]
Source tissue in Mus musculus: renal cell carcinoma cell (RAG) [Jakubowski 1993]; intestinal epithelium (weak expression) [Kim 2017]; kidney (marginal expression) [Kim 2017]; liver (marginal expression) [Kim 2017]; lung (marginal expression) [Kim 2017]; non-small cell lung cancer cell (high expression) [Kim 2017]; spleen (weak expression) [Kim 2017]
Subunits in Mus musculus: x * 100000, SDS-PAGE [Kim 2017]
Natural substrates and products in Brucella melitensis: ATP + L-methionine + tRNAMet -> AMP + diphosphate + L-methionyl-tRNAMet [Ojo 2016]
Cofactors in Brucella melitensis: ATP [Ojo 2016]
Inhibitors (-) in Brucella melitensis: 2-[(3-[[(3,5-dichlorophenyl)methyl]amino]propyl)amino]quinolin-4(1H)-one [Ojo 2016]; N-(3-[[(3,5-dichlorophenyl)methyl]amino]propyl)-N'-thiophen-3-ylurea [Ojo 2016]; N-(3-[[(3-chloro-5-methoxyphenyl)methyl]amino]propyl)-N'-phenylurea [Ojo 2016]
IC50 in Brucella melitensis: 0.000006 mM for 2-[(3-[[(3,5-dichlorophenyl)methyl]amino]propyl)amino]quinolin-4(1H)-one (at pH 7.9 and 37°C) [Ojo 2016]; 0.000272 mM for N-(3-[[(3,5-dichlorophenyl)methyl]amino]propyl)-N'-thiophen-3-ylurea (at pH 7.9 and 37°C) [Ojo 2016]; 0.001657 mM for N-(3-[[(3-chloro-5-methoxyphenyl)methyl]amino]propyl)-N'-phenylurea (at pH 7.9 and 37°C) [Ojo 2016]
Thermal stability in Brucella melitensis: 60.6 °C (melting temperature of unbound apoenzyme) [Ojo 2016]
Crystal structure in Brucella melitensis: enzyme in complex with inhibitors, sitting drop vapor diffusion method, using 0.2 M ammonium nitrate, 20% (wv)PEG-3350 pH 7.5 or 25% (w/v) PEG-1500, 100 mM MMT buffer, pH 5.0 or 25% (w/v) PEG-1500, 7% (w/v) PCB pH 4.0 or 0.2 Mammonium acetate, 0.1 M sodium acetate trihydrate, pH 4.6, 30% (w/v) PEG-4000 [Ojo 2016]
Cloning in Brucella melitensis: expressed in Escherichia coli Rosetta 2(DE3) cells [Ojo 2016]
Purification in Brucella melitensis: Ni-NTA column chromatography and Superdex 75 gel filtration [Ojo 2016]
Natural substrates and products in Acanthamoeba polyphaga Mimivirus: ATP + L-methionine + tRNAMet -> AMP + diphosphate + L-methionyl-tRNAMet (the MetRS specificity for methionine and conformity with the identity rules for tRNAMet for archea/eukarya, anticodon binding site, overview) [Abergel 2007]; mimivirus aminoacyl-tRNA synthetases function as regular translation enzymes in infected amoebas [Abergel 2007]
Substrates and products in Acanthamoeba polyphaga Mimivirus: ATP + L-methionine + tRNAMet -> AMP + diphosphate + L-methionyl-tRNAMet (functional idiosyncrasies of the viral MetRS, activity with Escherichia coli native tRNAMet and initiator tRNAMet, and Saccharomyces cerevisiae native tRNAMet and initiator tRNAMet, overview, the MetRS specificity for methionine and recognition of the tRNAMet acceptor stem show conformity with the identity rules for tRNAMet for archea/eukarya, overview) [Abergel 2007]
Cofactors in Acanthamoeba polyphaga Mimivirus: ATP [Abergel 2007]
Metals and ions in Acanthamoeba polyphaga Mimivirus: Mg2+ [Abergel 2007]
KM in Acanthamoeba polyphaga Mimivirus: kinetics with Escherichia coli native tRNAMet and initiator tRNAMet, and Saccharomyces cerevisiae native tRNAMet and initiator tRNAMet, overview [Abergel 2007]
Specific activity in Acanthamoeba polyphaga Mimivirus: activity with Escherichia coli native tRNAMet and initiator tRNAMet, and Saccharomyces cerevisiae native tRNAMet and initiator tRNAMet, overview [Abergel 2007]
pH optimum in Acanthamoeba polyphaga Mimivirus: 7.5 (assay at) [Abergel 2007]
Temperature optimum in Acanthamoeba polyphaga Mimivirus: 30 °C (assay at) [Abergel 2007]
Cloning in Acanthamoeba polyphaga Mimivirus: MetRS, phylogenetic analysis, the viral aminoacyl tRNA synthetases have not been acquired recently by horizontal gene transfer from a cellular host but rather militate in favor of an intricate evolutionary relationship between large DNA viruses and ancestral eukaryotes [Abergel 2007]
Natural substrates and products in Leishmania major: ATP + L-methionine + tRNAMet -> AMP + diphosphate + L-methionyl-tRNAMet [Larson 2011]
Substrates and products in Leishmania major: ATP + L-methionine + tRNAMet -> AMP + diphosphate + L-methionyl-tRNAMet (binding structures of substrates and products, overview) [Larson 2011]
Cofactors in Leishmania major: ATP (as MgATP2-) [Larson 2011]
Metals and ions in Leishmania major: Mg2+ (required. The Mg2+ ion has six atoms arranged in a square bipyramidal coordination shell and bridges the diphosphate and MetAMP products. It is interacting with two oxygen atoms from two different phosphoryl groups of the diphosphate, one oxygen from the MetAMP phosphoryl group, and three water molecules, though one of these is a bit distant for a typical Mg2+ ligand at approximately 2.5 A) [Larson 2011]; Zn2+ (required) [Larson 2011]
Subunits in Leishmania major: structure of LmMetRS in complex with two products, methionyladenylate and diphosphate, along with a Mg2+ ion that bridges them, the residues of the class I aaRS signature sequence motifs, KISKS and HIGH, make numerous contacts with the diphosphate, structure comparisons, overview [Larson 2011]
Crystal structure in Leishmania major: purified recombinant His-tagged catalytic core of methionyl-tRNA synthetase, containing a 3C protease cleavage site, in complex with the substrates MgATP2- and methionine, and in complex with two products, methionyladenylate and pyrophosphate, along with a Mg2+ ion that bridges them, hanging drop vapor diffusion, room temperature, 0.002 ml of 22 mg/ml protein in 25 mM HEPES, pH 7.0, 0.5 M NaCl, 0.025% sodium azide, 5% glycerol, 1 mM TCEP, 0.01 mM ZnCl2, 10 mM MgATP2- and 10 mM L-methionine, is mixed with 0.002 ml of reservoir solution containing 0.2 M potassium formate or potassium nitrate, pH 7.0-7.5, and 24-28% PEG 3350, X-ray diffraction structure determination and analysis at 2.0 A resolution, molecular replacement [Larson 2011]
Cloning in Leishmania major: expression of the His-tagged catalytic core of MetRS in Escherichia coli using the expression vector AVA0421 [Larson 2011]
Purification in Leishmania major: recombinant His-tagged catalytic core of MetRS from Escherichia coli using the expression vector AVA0421 by nickel affinity chromatography and gel filtration [Larson 2011]

Enzyme: EC 6.1.1.10: methionine-tRNA ligase.
Protein in Thermus thermophilus: HB8 [Kohda 1984, Kohda 1987]; class I enzyme [Deniziak 2001]; class Ia enzyme [Sugiura 2000]
Names used in Thermus thermophilus: Methionine translase [Deniziak 2001, Sugiura 2000]; Methionine--tRNA ligase [Deniziak 2001, Sugiura 2000]; Methionyl tRNA synthetase [Deniziak 2001, Sugiura 2000]; Methionyl-transfer ribonucleate synthetase [Deniziak 2001, Sugiura 2000]; Methionyl-transfer ribonucleic acid synthetase [Deniziak 2001, Sugiura 2000]; Methionyl-transfer RNA synthetase [Deniziak 2001, Sugiura 2000]; MetRS [Deniziak 2001, Sugiura 2000]; Synthetase, methionyl-transfer ribonucleate [Deniziak 2001, Sugiura 2000]
Protein in Mycobacterium tuberculosis: non-typical class I enzyme lacking the Zn2+ binding motif and the C-terminal dimerization appendix which is found in enzymes from other organisms [Kim 1998]; studied in [Kang 2013]
Names used in Mycobacterium tuberculosis: Methionine translase [Kim 1998]; Methionine--tRNA ligase [Kim 1998]; Methionyl tRNA synthetase [Kim 1998]; Methionyl-transfer ribonucleate synthetase [Kim 1998]; Methionyl-transfer ribonucleic acid synthetase [Kim 1998]; Methionyl-transfer RNA synthetase [Kim 1998]; MetRS [Kim 1998]; Synthetase, methionyl-transfer ribonucleate [Kim 1998]; methionyl-tRNA synthetase [Kang 2013]; MRS [Kang 2013]
Protein in Geobacillus stearothermophilus: MS534, purified recombinant dimeric wild-type and monomeric truncated mutant enzymes expressed in Escherichia coli [Hountondji 2000]
Names used in Geobacillus stearothermophilus: Methionine translase [Hountondji 2000]; Methionine--tRNA ligase [Hountondji 2000]; Methionyl tRNA synthetase [Hountondji 2000]; Methionyl-transfer ribonucleate synthetase [Hountondji 2000]; Methionyl-transfer ribonucleic acid synthetase [Hountondji 2000]; Methionyl-transfer RNA synthetase [Hountondji 2000]; MetRS [Hountondji 2000]; Synthetase, methionyl-transfer ribonucleate [Hountondji 2000]
Protein in Streptococcus pneumoniae: studied in [Green 2009, Critchley 2009]
Names used in Streptococcus pneumoniae: methionyl-tRNA synthetase1 [Green 2009]; MetRS1 [Green 2009, Critchley 2009]; methionyl-tRNA synthetase [Critchley 2009]; MetRS [Critchley 2009]; MetRS2 [Critchley 2009]
Protein in Vigna radiata var. radiata: studied in [Burnell 1981]
Protein in Candida albicans: MSM1 (O74634) (class I enzyme) [Lee 1998]
Names used in Candida albicans: Methionine translase [Lee 1998]; Methionine--tRNA ligase [Lee 1998]; Methionyl tRNA synthetase [Lee 1998]; Methionyl-transfer ribonucleate synthetase [Lee 1998]; Methionyl-transfer ribonucleic acid synthetase [Lee 1998]; Methionyl-transfer RNA synthetase [Lee 1998]; MetRS [Lee 1998]; Synthetase, methionyl-transfer ribonucleate [Lee 1998]
Protein in Haloferax volcanii: studied in [Ramesh 2001]
Names used in Haloferax volcanii: Methionine translase [Ramesh 2001]; Methionine--tRNA ligase [Ramesh 2001]; Methionyl tRNA synthetase [Ramesh 2001]; Methionyl-transfer ribonucleate synthetase [Ramesh 2001]; Methionyl-transfer ribonucleic acid synthetase [Ramesh 2001]; Methionyl-transfer RNA synthetase [Ramesh 2001]; MetRS [Ramesh 2001]; Synthetase, methionyl-transfer ribonucleate [Ramesh 2001]
Protein in Arabidopsis thaliana: OVA1 (O23761), OVA1 (Q9M2T9) (a single gene of chloroplast origin codes for mitochondrial and chloroplastic isozyme; OVA1 (O23761): a single gene of chloroplast origin codes for mitochondrial and chloroplastic isozyme; OVA1 (Q9M2T9): a single gene of chloroplast origin codes for mitochondrial and chloroplastic isozyme) [Menand 1998]
Names used in Arabidopsis thaliana: Methionine translase [Menand 1998]; Methionine--tRNA ligase [Menand 1998]; Methionyl tRNA synthetase [Menand 1998]; Methionyl-transfer ribonucleate synthetase [Menand 1998]; Methionyl-transfer ribonucleic acid synthetase [Menand 1998]; Methionyl-transfer RNA synthetase [Menand 1998]; MetRS [Menand 1998]; Synthetase, methionyl-transfer ribonucleate [Menand 1998]
Protein in Pisum sativum: studied in [Menand 1998]
Names used in Pisum sativum: Methionine translase [Menand 1998]; Methionine--tRNA ligase [Menand 1998]; Methionyl tRNA synthetase [Menand 1998]; Methionyl-transfer ribonucleate synthetase [Menand 1998]; Methionyl-transfer ribonucleic acid synthetase [Menand 1998]; Methionyl-transfer RNA synthetase [Menand 1998]; MetRS [Menand 1998]; Synthetase, methionyl-transfer ribonucleate [Menand 1998]
Protein in Haemophilus influenzae: studied in [Green 2009, Critchley 2009]
Names used in Haemophilus influenzae: methionyl-tRNA synthetase [Green 2009, Critchley 2009]; MetRS [Green 2009, Critchley 2009]
Protein in Caenorhabditis elegans: studied in [Havrylenko 2010, Alriyami 2014]
Names used in Caenorhabditis elegans: methionyl-tRNA synthetase [Havrylenko 2010]; MetRS [Havrylenko 2010, Alriyami 2014]; let-65 [Alriyami 2014]; mars-1 [Alriyami 2014]; Methionyl tRNA synthetase [Alriyami 2014]
Protein in Mus musculus: studied in [Jakubowski 1993, Kim 2017]
Names used in Mus musculus: methionyl-tRNA synthetase [Kim 2017]; MRS [Kim 2017]
Protein in Brucella melitensis: metG (Q2YQ76) (biovar Abortus) [Ojo 2016]
Names used in Brucella melitensis: methionyl-tRNA-synthetase [Ojo 2016]; MetRS [Ojo 2016]
Protein in Acanthamoeba polyphaga Mimivirus: studied in [Abergel 2007]
Names used in Acanthamoeba polyphaga Mimivirus: methionyl-tRNA synthetase [Abergel 2007]; MetRS [Abergel 2007]
Protein in Leishmania major: studied in [Larson 2011]
Names used in Leishmania major: methionyl-tRNA synthetase [Larson 2011]; MetRS [Larson 2011]; the enzyme belongs to the class I aminoacyl-tRNA synthetases [Larson 2011]

References:
[Jakubowski 1993] Jakubowski, H.; Goldman, E. Synthesis of homocysteine thiolactone by methionyl-tRNA synthetase in cultured mammalian cells (1993), FEBS Lett., 317, 237-240.
[Burnell 1981] Burnell, J.N. Methionyl-tRNA synthetase from Phaseolus aureus. Purification and properties (1981), Plant Physiol., 67, 325-329.
[Kohda 1984] Kohda, D.; Yokoyama, S; Miyazawa, T. Thermostable valyl-tRNA, isoleucyl-tRNA and methionyl-tRNA synthetases from an extreme thermophile Thermus thermophilus HB8. Protein structure and Zn2+ binding (1984), FEBS Lett., 174, 20-23.
[Kohda 1987] Kohda, D.; Yokoyama, S.; Miyazawa, T. Functions of isolated domains of methionyl-tRNA synthetase from an extreme thermophile, Thermus thermophilus HB8 (1987), J. Biol. Chem., 262, 558-563.
[Deniziak 2001] Deniziak, M.A.; Barciszewski, J. Methionyl-tRNA synthetase (2001), Acta Biochim. Pol., 48, 337-350.
[Kim 1998] Kim, S.; Jo, Y.J.; Lee, S.H.; Motegi, H.; Shiba, K.; Sassanfar, M.; Martinis, S.A. Biochemical and phylogenetic analyses of methionyl-tRNA synthetase isolated from a pathogenic microorganism, Mycobacterium tuberculosis (1998), FEBS Lett., 427, 259-262.
[Lee 1998] Lee, S.W.; Jo, Y.J.; Kim, S. Cloning and characterization of mitochondrial methionyl-tRNA synthetase from a pathogenic fungi Candida albicans (1998), Gene, 215, 311-318.
[Ramesh 2001] Ramesh, V.; RajBhandary, U.L. Importance of the anticodon sequence in the aminoacylation of tRNAs by methionyl-tRNA synthetase and by valyl-tRNA synthetase in an archaebacterium (2001), J. Biol. Chem., 276, 3660-3665.
[Hountondji 2000] Hountondji, C.; Beauvallet, C.; Pernollet, J.C.; Blanquet, S. Enzyme-induced covalent modification of methionyl-tRNA synthetase from Bacillus stearothermophilus by methionyl-adenylate: identification of the labeled amino acid residues by matrix-assisted laser desorption-ionization mass spectrometry (2000), J. Protein Chem., 19, 563-568.
[Menand 1998] Menand, B.; Marechal-Drouard, L.; Sakamoto, W.; Dietrich, A.; Wintz, H. A single gene of chloroplast origin codes for mitochondrial and chloroplastic methionyl-tRNA synthetase in Arabidopsis thaliana (1998), Proc. Natl. Acad. Sci. USA, 95, 11014-11019.
[Sugiura 2000] Sugiura, I.; Nureki, O.; Ugaji-Yoshikawa, Y.; Kuwabara, S.; Shimada, A.; Tateno, M.; Lorber, B.; Giege, R.; Moras, D.; Yokoyama, S.; Konno, M. The 2.0 A crystal structure of Thermus thermophilus methionyl-tRNA synthetase reveals two RNA-binding modules (2000), Structure, 8, 197-208.
[Abergel 2007] Abergel, C.; Rudinger-Thirion, J.; Giege, R.; Claverie, J.M. Virus-encoded aminoacyl-tRNA synthetases: structural and functional characterization of mimivirus TyrRS and MetRS (2007), J. Virol., 81, 12406-12417.
[Green 2009] Green, L.; Bullard, J.; Ribble, W.; Dean, F.; Ayers, D.; Ochsner, U.; Janjic, N.; Jarvis, T. Inhibition of methionyl-tRNA synthetase by REP8839 and effects of resistance mutations on enzyme activity (2009), Antimicrob. Agents Chemother., 53, 86-94.
[Critchley 2009] Critchley, I.A.; Green, L.S.; Young, C.L.; Bullard, J.M.; Evans, R.J.; Price, M.; Jarvis, T.C.; Guiles, J.W.; Janjic, N.; Ochsner, U.A. Spectrum of activity and mode of action of REP3123, a new antibiotic to treat Clostridium difficile infections (2009), J. Antimicrob. Chemother., 63, 954-963.
[Larson 2011] Larson, E.T.; Kim, J.E.; Zucker, F.H.; Kelley, A.; Mueller, N.; Napuli, A.J.; Verlinde, C.L.; Fan, E.; Buckner, F.S.; Van Voorhis, W.C.; Merritt, E.A.; Hol, W.G. Structure of Leishmania major methionyl-tRNA synthetase in complex with intermediate products methionyladenylate and pyrophosphate (2011), Biochimie, 93, 570-582.
[Havrylenko 2010] Havrylenko, S.; Legouis, R.; Negrutskii, B.; Mirande, M. Methionyl-tRNA synthetase from Caenorhabditis elegans: a specific multidomain organization for convergent functional evolution (2010), Protein Sci., 19, 2475-2484.
[Kang 2013] Kang, T.; Kim, G.; Park, S.G.; Jo, Y.J. Convergent evolution of two different random RNAs for specific interaction with methionyl-tRNA synthetase (2013), Biochem. Biophys. Res. Commun., 432, 281-286.
[Kim 2017] Kim, E.Y.; Jung, J.Y.; Kim, A.; Kim, K.; Chang, Y.S. Methionyl-tRNA synthetase overexpression is associated with poor clinical outcomes in non-small cell lung cancer (2017), BMC Cancer, 17, 467 .
[Alriyami 2014] Alriyami, M.Z.; Jones, M.R.; Johnsen, R.C.; Banerjee, Y.; Baillie, D.L. Let-65 is cytoplasmic methionyl tRNA synthetase in C. elegans (2014), Meta Gene, 2, 819-830 .
[Ojo 2016] Ojo, K.K.; Ranade, R.M.; Zhang, Z.; Dranow, D.M.; Myers, J.B.; Choi, R.; Nakazawa Hewitt, S.; Edwards, T.E.; Davies, D.R.; Lorimer, D.; Boyle, S.M.; Barrett, L.K.; Buckner, F.S.; Fan, E.; Van Voorhis, W.C. Brucella melitensis methionyl-tRNA-synthetase (MetRS), a potential drug target for brucellosis (2016), PLoS ONE, 11, e0160350 .